Sustained activation of detoxification pathways promotes liver carcinogenesis in response to chronic bile acid-mediated damage
Sustained activation of detoxification pathways promotes liver carcinogenesis in response to chronic bile acid-mediated damage. Agnese Collino, et al. PLoS Genet. 2018 May;14(5):e1007380. PMC5957449, Fig 3

Ingenuity pathway analysis was used to generate the network overlaid with relative gene expression levels of inflammation to tumor transition. Node colors indicate the upregulated (red) and downregulated (green) genes relative to the comparison of tumor samples over inflamed livers. Items depicted by a dashed circle represent several members of the Cyp2c (specifically, Cyp2c29, Cyp2c37, Cyp2c38, Cyp2c39, Cyp2c40, Cyp2c44, Cyp2c50, Cyp2c55, Cyp2c67, Cyp2c68, Cyp2c69, Cyp2c70) and Cyp4a (Cyp4a10, Cyp4a12a, Cyp4a12b, Cyp4a14, Cyp4a32) families. Network edges (the relationship between nodes represented by lines and arrows) represent direct (solid lines) and indirect (dashed lines) interactions between molecules as supported by information in the Ingenuity knowledge base. Each functional class of molecules is represented by a different node shape.

Automatic matches of the figure's words to Homo sapiens gene names (unchecked): MAFF, AHR, NFE2L2, CYP1A2, GSTM1, ABCC4, GSTA1, GSTA2, ABCC1, GSTM3, GSTM4, GSTM5, POR
